Caption: Carotenoid biosynthetic pathway in tomato. Mutants affecting the carotenoid biosynthesis are represented in italics. Blue color indicates positive regulation and red color indicates negative regulation of carotenogenesis. CRTISO, carotene isomerase; DMAPP, dimethylallyl diphosphate; GGPP, geranylgeranyl diphosphate; GGPPS, geranylgeranyl diphosphate synthase; IPP, isopentenyl diphosphate; LCY-B, lycopene β-cyclase; LCY-E, lycopene ε-cyclase; PDS, phytoene desaturase; PSY, phytoene synthase; ZDS, ζ-carotene desaturase; ZISO, ζ-carotene isomerase.
Paper: Inferring the Genetic Determinants of Fruit Colors in Tomato by Carotenoid Profiling. Hee Ju Yoo, et al. Molecules. 2017 May;22(5):764. PMC6154295, F1
Pathway figure: Carotenoid biosynthetic pathway in tomato
